Organism: Listeria innocua serovar 6a (strain ATCC BAA-680 / CLIP 11262)

Sub-pathway: 1,4-dihydroxy-2-naphthoate from chorismate
Step 2 of 7: 2-succinyl-5-enolpyruvyl-6-hydroxy-3-cyclohexene-1-carboxylate synthase, gene menD (lin1783), UniProt Q92AY5, EC 2.2.1.9
  isochorismate + 2-oxoglutarate + H(+) = 5-enolpyruvoyl-6-hydroxy-2-succinyl-cyclohex-3-ene-1-carboxylate + CO2 [RHEA:25593]
  Cofactors: Mg(2+), Mn(2+), thiamine diphosphate
  Evidence for the pathway: by sequence model
Step 4 of 7: o-succinylbenzoate synthase, gene menC (lin2664), UniProt Q927X3, EC 4.2.1.113, 5.1.1.-
  (1R,6R)-6-hydroxy-2-succinyl-cyclohexa-2,4-diene-1-carboxylate = 2-succinylbenzoate + H2O [RHEA:10196] PMID:24872444
  Cofactors: a divalent metal cation
  Evidence for the pathway: by sequence model
Step 5 of 7: 2-succinylbenzoate--CoA ligase, gene menE (lin1780), UniProt Q92AY8, EC 6.2.1.26
  2-succinylbenzoate + ATP + CoA = 2-succinylbenzoyl-CoA + AMP + diphosphate [RHEA:17009]
  Function: Converts 2-succinylbenzoate (OSB) to 2-succinylbenzoyl-CoA (OSB-CoA).
  Evidence for the pathway: by sequence model

Pathway: 1,4-dihydroxy-2-naphthoate biosynthesis (quinol/quinone metabolism) in Listeria innocua serovar 6a (strain ATCC BAA-680 / CLIP 11262).
